Possible Homo sapiens genes, matched automatically to the figure's text: CACNA1E, IL10, CD79A, GC

Caption: Hypothetical choreography of antigen-dependent ATLO B-cell response pathways. Advanced ATLOs are powerhouses of B-cell immunity. ATLO B-cell responses are two-pronged in nature containing a comprehensive B-1 and a multi-faceted B-2 maturation pathway. Although similarities of B-cell immunity in ATLOs and SLOs are apparent, differences include a large PC component and a distinct B-1 B cell compartment which differs from that in the peritoneal cavity. This schematic figure has been modified from Srikakulapu et al. () [see Ref. () for detailed data].
Paper: Artery Tertiary Lymphoid Organs: Powerhouses of Atherosclerosis Immunity. Changjun Yin, et al. Front Immunol. 2016;7:387. PMC5056324, Figure 4
Pathway figure: Hypothetical choreography of antigen-dependent ATLO B-cell response pathways
